Reaction: 1-18:0-2-lysophosphatidylcholine + (5Z,8Z,11Z,14Z,17Z)-eicosapentaenoyl-CoA = Phosphatidylcholine(18:0/20:5(5Z,8Z,11Z,14Z,17Z)) + CoA
Not balanced or not checked.
Compounds:
- 1-18:0-2-lysophosphatidylcholine (MNXM1091651; biggM:1agpc180)
- (5Z,8Z,11Z,14Z,17Z)-eicosapentaenoyl-CoA (MNXM1105681; chebi:73862), C41H60N7O17P3S, charge -4, SMILES CC/C=C\C/C=C\C/C=C\C/C=C\C/C=C\CCCC(=O)SCCNC(=O)CCNC(=O)[C@H](O)C(C)(C)COP(=O)([O-])OP(=O)([O-])OC[C@H]1O[C@@H](N2C=NC3=C2N=CN=C3N)[C@H](O)[C@@H]1OP(=O)([O-])[O-]
- Phosphatidylcholine(18:0/20:5(5Z,8Z,11Z,14Z,17Z)) (MNXM1093759; biggM:pc180205n3)
- CoA (MNXM727276; chebi:57287), C21H32N7O16P3S, charge -4, SMILES CC(C)(COP(=O)([O-])OP(=O)([O-])OC[C@H]1O[C@@H](N2C=NC3=C2N=CN=C3N)[C@H](O)[C@@H]1OP(=O)([O-])[O-])[C@@H](O)C(=O)NCCC(=O)NCCS

The same reaction in each source database:
- BiGG: Coenzyme A + Phosphatidylcholine(18:0/20:5(5Z,8Z,11Z,14Z,17Z)) = Timnodonyl coenzyme A + 1-18:0-2-lysophosphatidylcholine

Names: 2-lysophosphatidylcholine O-acyl transferase (18:0/20:5(5Z,8Z,11Z,14Z,17Z))

Source identifiers: BiGG LPCAT_STC_EPA_sn2_c
MetaNetX MNXR159332
